OptFlux repository model iTT548: Valine, Leucine, and Isoleucine Metabolism
Organism: an organism that the file does not name
45 reactions and 40 genes.

1. (R)-Methylmalonyl-CoA CoA-carbonylmutase (R261), EC 5.4.99.2
   (R)-Methylmalonyl-CoA ⇌ Succinyl-CoA  (cytoplasm)
   Genes: TTC0676 and (TTC0677 or TTC0882)

2. (2R,3S)-3-methylmalate:NAD+ oxidoreductase (R318), EC 1.1.1.85
   Nicotinamide adenine dinucleotide (NAD) + (2R,3S)-3-Isopropylmalate → Hydron + Nicotinamide adenine dinucleotide (NADH) + CO2 + alpha-Ketobutyric acid  (cytoplasm)
   Genes: TTC0867

3. acetolactate synthase large subunit (R664), EC 2.2.1.6
   Hydron + Pyruvate + alpha-Ketobutyric acid → CO2 + (S)-2-Aceto-2-hydroxybutanoate  (cytoplasm)
   Genes: TTC0852

4. (R)-2,3-Dihydroxy-3-methylpentanoate:NADP+ oxidoreductase (isomerizing) (R320), EC 1.1.1.86
   Nicotinamide adenine dinucleotide phosphate (NADP) + (R)-2,3-Dihydroxy-3-methylpentanoate ⇌ Hydron + Reduced nicotinamide adenine dinucleotide phosphate (NADPH) + (S)-2-Aceto-2-hydroxybutanoate  (cytoplasm)
   Genes: TTC0850

5. ketol-acid reductoisomerase (R665), EC 1.1.1.86
   Hydron + Reduced nicotinamide adenine dinucleotide phosphate (NADPH) + (S)-2-Aceto-2-hydroxybutanoate → Nicotinamide adenine dinucleotide phosphate (NADP) + (R)-2,3-Dihydroxy-3-methylpentanoate  (cytoplasm)
   Genes: TTC0850

6. (R)-2,3-Dihydroxy-3-methylpentanoate hydro-lyase (R322), EC 4.2.1.9
   (R)-2,3-Dihydroxy-3-methylpentanoate → H2O + (S)-3-Methyl-2-oxopentanoate  (cytoplasm)
   Genes: TTC0871

7. L-Isoleucine:2-oxoglutarate aminotransferase (R246), EC 2.6.1.42
   L-Isoleucine + alpha-Ketoglutaric acid ⇌ L-Glutamate + (S)-3-Methyl-2-oxopentanoate  (cytoplasm)
   Genes: TTC1870

8. branched-chain alpha-keto acid dehydrogenase (R247), EC 1.2.4.4
   (S)-3-Methyl-2-oxopentanoate + Thiamine diphosphate (ThPP) → CO2 + 2-Methyl-1-hydroxybutyl-ThPP  (cytoplasm)
   Genes: TTC1756 and TTC1757

9. branched-chain alpha-keto acid dehydrogenase (R252), EC 1.2.4.4
   2-Methyl-1-hydroxybutyl-ThPP + Enzyme N6-(lipoyl)lysine → Thiamine diphosphate (ThPP) + [Dihydrolipoyllysine-residue (2-methylpropanoyl)transferase] S- (2-methylbutanoyl)dihydrolipoyllysine  (cytoplasm)
   Genes: TTC1756 and TTC1757

10. (S)-2-methylbutanoyl-CoA:enzyme N6-(dihydrolipoyl)lysine S-(2-methylbutanoyl)transferase (R576), EC 2.3.1.168
   Coenzyme A (CoA) + [Dihydrolipoyllysine-residue (2-methylpropanoyl)transferase] S- (2-methylbutanoyl)dihydrolipoyllysine → (S)-2-Methylbutanoyl-CoA + Enzyme N6-(dihydrolipoyl)lysine  (cytoplasm)
   Genes: TTC1757

11. dihydrolipoyl dehydrogenase (R578), EC 1.8.1.4
   Nicotinamide adenine dinucleotide (NAD) + Enzyme N6-(dihydrolipoyl)lysine ⇌ Hydron + Nicotinamide adenine dinucleotide (NADH) + Enzyme N6-(lipoyl)lysine  (cytoplasm)
   Genes: TTC1700 or TTC1753

12. branched-chain alpha-keto acid dehydrogenase (R250), EC 1.2.4.4
   2-Methyl-1-hydroxypropyl-ThPP + Enzyme N6-(lipoyl)lysine → Thiamine diphosphate (ThPP) + [Dihydrolipoyllysine-residue (2-methylpropanoyl)transferase] S-(2-methylpropanoyl)dihydrolipoyllysine  (cytoplasm)
   Genes: TTC1756 and TTC1757

13. 2-methylpropanoyl-CoA:enzyme N6-(dihydrolipoyl)lysine S-(2-methylpropanoyl)transferase (R575), EC 2.3.1.168
   Coenzyme A (CoA) + [Dihydrolipoyllysine-residue (2-methylpropanoyl)transferase] S-(2-methylpropanoyl)dihydrolipoyllysine → 2-Methylpropanoyl-CoA + Enzyme N6-(dihydrolipoyl)lysine  (cytoplasm)
   Genes: TTC1757

14. 2-methylpropanoyl-CoA:(acceptor) 2,3-oxidoreductase (R254), EC 1.3.8.1
   Flavin adenine dinucleotide (FAD) + 2-Methylpropanoyl-CoA ⇌ Reduced Flavin adenine dinucleotide (FADH2) + Methylacrylyl-CoA  (cytoplasm)
   Genes: TTC0238

15. 3-methylbutanoyl-CoA:electron-transfer flavoprotein 2,3-oxidoreductase (R579), EC 1.3.8.7
   Flavin adenine dinucleotide (FAD) + Isovaleryl-CoA ⇌ Reduced Flavin adenine dinucleotide (FADH2) + 3-Methylcrotonyl-CoA  (cytoplasm)
   Genes: TTC0238 or TTC0536 or TTC779 or TTC1552 or TTC1575 or TT_P0074

16. 3-Methylcrotonoyl-CoA:carbon-dioxide ligase (ADP-forming) (R580), EC 6.4.1.4
   Adenosine 5'-triphosphate (ATP) + Bicarbonate + 3-Methylcrotonyl-CoA → Adenosine 5'-diphosphate (ADP) + Orthophosphate + 3-Methylglutaconyl-CoA  (cytoplasm)
   Genes: TTC1192

17. (S)-3-Hydroxy-3-methylglutaryl-CoA hydro-lyase (trans-3-methylglutaconyl-CoA-forming) (R581), EC 4.2.1.18
   H2O + 3-Methylglutaconyl-CoA → (S)-3-Hydroxy-3-methylglutaryl-CoA  (cytoplasm)
   Genes: TTC0182

18. (S)-3-hydroxy-3-methylglutaryl-CoA acetoacetate-lyase (acetyl-CoA-forming) (R257), EC 4.1.3.4
   (S)-3-Hydroxy-3-methylglutaryl-CoA → Acetyl-CoA + Acetoacetate  (cytoplasm)
   Genes: TTC1162

19. acetyl-CoA:3-methyl-2-oxobutanoate C-acetyltransferase (thioester-hydrolysing, carboxymethyl-forming) (R324), EC 2.3.3.13
   H2O + Acetyl-CoA + 3-Methyl-2-oxobutanoate → Hydron + Coenzyme A (CoA) + (2S)-2-Isopropylmalate  (cytoplasm)
   Genes: TTC0847 or TTC0849

20. acetyl-CoA:propanoyl-CoA 2-C-acetyltransferase (R260), EC 2.3.1.16, 2.3.1.9
   Coenzyme A (CoA) + 2-Methylacetoacetyl-CoA → Acetyl-CoA + Propanoyl-CoA  (cytoplasm)
   Genes: (TTC0535 or TTC0623) or (TTC0191 or TTC0330)

21. Propanoyl-CoA:carbon-dioxide ligase (ADP-forming) (R262), EC 6.4.1.3
   Adenosine 5'-triphosphate (ATP) + Bicarbonate + Propanoyl-CoA → Adenosine 5'-diphosphate (ADP) + Orthophosphate + Hydron + (S)-Methylmalonyl-CoA  (cytoplasm)
   Genes: TTC0783 and TTC1192

22. (R)-2,3-Dihydroxy-3-methylbutanoate:NADP+ oxidoreductase (isomerizing) (R319), EC 1.1.1.86
   Nicotinamide adenine dinucleotide phosphate (NADP) + (R)-2,3-Dihydroxy-3-methylbutanoate ⇌ Hydron + Reduced nicotinamide adenine dinucleotide phosphate (NADPH) + 3-Hydroxy-3-methyl-2-oxobutanoic acid  (cytoplasm)
   Genes: TTC0850

23. (S)-2-Acetolactate methylmutase (R321), EC 1.1.1.86
   (S)-2-Acetolactate ⇌ 3-Hydroxy-3-methyl-2-oxobutanoic acid  (cytoplasm)
   Genes: TTC0850

24. (2R,3S)-3-isopropylmalate:NAD+ oxidoreductase (R327), EC 1.1.1.85
   Nicotinamide adenine dinucleotide (NAD) + (2R,3S)-3-Isopropylmalate ⇌ Hydron + Nicotinamide adenine dinucleotide (NADH) + (2S)-2-Isopropyl-3-oxosuccinate  (cytoplasm)
   Genes: TTC0867

25. pyruvate:pyruvate acetaldehydetransferase (decarboxylating) (R433), EC 2.2.1.6
   Hydron + 2 Pyruvate → CO2 + (S)-2-Acetolactate  (cytoplasm)
   Genes: TTC0851 and TTC0852

26. 3-isopropylmalate dehydrogenase; beta-isopropylmalic enzyme; beta-isopropylmalate dehydrogenase; threo-Ds-3-isopropylmalate dehydrogenase; 3-carboxy-2-hydroxy-4-methylpentanoate:NAD+ oxidoreductase (R561), EC 1.1.1.85
   Hydron + (2S)-2-Isopropyl-3-oxosuccinate → CO2 + 4-Methyl-2-oxopentanoate  (cytoplasm)
   Genes: TTC0867

27. L-Leucine:2-oxoglutarate aminotransferase (R244), EC 2.6.1.42
   L-Glutamate + 4-Methyl-2-oxopentanoate ⇌ L-Leucine + alpha-Ketoglutaric acid  (cytoplasm)
   Genes: TTC1870

28. L-Valine:2-oxoglutarate aminotransferase (R245), EC 2.6.1.42
   L-Valine + alpha-Ketoglutaric acid ⇌ L-Glutamate + 3-Methyl-2-oxobutanoate  (cytoplasm)
   Genes: TTC1870

29. branched-chain alpha-keto acid dehydrogenase (R249), EC 1.2.4.4
   3-Methyl-2-oxobutanoate + Thiamine diphosphate (ThPP) → CO2 + 2-Methyl-1-hydroxypropyl-ThPP  (cytoplasm)
   Genes: TTC1756 and TTC1757

30. branched-chain alpha-keto acid dehydrogenase (R248), EC 1.2.4.4
   4-Methyl-2-oxopentanoate + Thiamine diphosphate (ThPP) → CO2 + 3-Methyl-1-hydroxybutyl-ThPP  (cytoplasm)
   Genes: TTC1756 and TTC1757

31. branched-chain alpha-keto acid dehydrogenase (R251), EC 1.2.4.4
   3-Methyl-1-hydroxybutyl-ThPP + Enzyme N6-(lipoyl)lysine → Thiamine diphosphate (ThPP) + [Dihydrolipoyllysine-residue (2-methylpropanoyl)transferase] S- (3-methylbutanoyl)dihydrolipoyllysine  (cytoplasm)
   Genes: TTC1756 and TTC1757

32. 3-methylbutanoyl-CoA:enzyme N6-(dihydrolipoyl)lysine S-(3-methylbutanoyl)transferase (R577), EC 2.3.1.168
   Coenzyme A (CoA) + [Dihydrolipoyllysine-residue (2-methylpropanoyl)transferase] S- (3-methylbutanoyl)dihydrolipoyllysine → Enzyme N6-(dihydrolipoyl)lysine + Isovaleryl-CoA  (cytoplasm)
   Genes: TTC1757

33. Methylmalonyl-CoA epimerase (R585), EC 5.1.99.1
   (R)-Methylmalonyl-CoA ⇌ (S)-Methylmalonyl-CoA  (cytoplasm)
   Genes: TTC0024

34. (S)-3-Hydroxyisobutyryl-CoA hydrolase (R583), EC 3.1.2.4
   H2O + (S)-3-Hydroxyisobutyryl-CoA ⇌ Coenzyme A (CoA) + (S)-3-Hydroxyisobutyrate  (cytoplasm)

35. Propionate-CoA ligase (R612), EC 6.2.1.17
   Adenosine 5'-triphosphate (ATP) + Coenzyme A (CoA) + Propanoate → Diphosphate + Adenosine 5'-monophosphate (AMP) + Propanoyl-CoA  (cytoplasm)
   Genes: TTC0884

36. 3-Hydroxy-2-methylpropanoate:NAD+ oxidoreductase (R258), EC 1.1.1.31, 1.1.1.35
   Nicotinamide adenine dinucleotide (NAD) + (S)-3-Hydroxyisobutyrate → Hydron + Nicotinamide adenine dinucleotide (NADH) + (S)-Methylmalonate semialdehyde  (cytoplasm)
   Genes: TTC1749 or TTC0534

37. (S)-Methylmalonate semialdehyde:NAD+ oxidoreductase (R259), EC 1.2.1.3
   H2O + Nicotinamide adenine dinucleotide (NAD) + (S)-Methylmalonate semialdehyde → Hydron + Nicotinamide adenine dinucleotide (NADH) + Methylmalonate  (cytoplasm)
   Genes: TTC0513

38. 2-Isopropylmalate hydro-lyase (R325), EC 4.2.1.33
   (2S)-2-Isopropylmalate ⇌ H2O + 2-Isopropylmaleate  (cytoplasm)
   Genes: (TTC0865 and TTC0866) or (TTC1546 and TTC1547)

39. 3-Isopropylmalate hydro-lyase (R326), EC 4.2.1.33
   (2R,3S)-3-Isopropylmalate ⇌ H2O + 2-Isopropylmaleate  (cytoplasm)
   Genes: (TTC0865 and TTC0866) or (TTC1546 and TTC1547)

40. (S)-3-Hydroxyisobutyryl-CoA hydro-lyase (R256), EC 4.2.1.17
   H2O + Methylacrylyl-CoA → (S)-3-Hydroxyisobutyryl-CoA  (cytoplasm)
   Genes: TTC1768

41. (S)-2-methylbutanoyl-CoA:acceptor 2,3-oxidoreductase (R253), EC 1.3.8.1
   Flavin adenine dinucleotide (FAD) + (S)-2-Methylbutanoyl-CoA → Reduced Flavin adenine dinucleotide (FADH2) + 2-Methylbut-2-enoyl-CoA  (cytoplasm)
   Genes: TTC0238

42. (2S,3S)-3-Hydroxy-2-methylbutanoyl-CoA hydro-liase (R255), EC 4.2.1.17
   H2O + 2-Methylbut-2-enoyl-CoA → (S)-3-Hydroxy-2-methylbutyryl-CoA  (cytoplasm)
   Genes: TTC1768

43. (2S,3S)-3-hydroxy-2-methylbutanoyl-CoA:NAD+ oxidoreductase (R584), EC 1.1.1.35
   Nicotinamide adenine dinucleotide (NAD) + (S)-3-Hydroxy-2-methylbutyryl-CoA → Hydron + Nicotinamide adenine dinucleotide (NADH) + 2-Methylacetoacetyl-CoA  (cytoplasm)
   Genes: TTC0534

44. (R)-2,3-Dihydroxy-3-methylbutanoate hydro-lyase (R323), EC 4.2.1.9
   (R)-2,3-Dihydroxy-3-methylbutanoate → H2O + 3-Methyl-2-oxobutanoate  (cytoplasm)
   Genes: TTC0871

45. valine-pyruvate aminotransferase (R652), EC 2.6.1.66
   L-Valine + Pyruvate → L-Alanine + 3-Methyl-2-oxobutanoate  (cytoplasm)
   Genes: TTC1960

Genes: TTC1870, TTC1756, TTC1757, TTC0238, TTC1768, TTC1162, TTC1749, TTC0534, TTC0513, TTC0535, TTC0623, TTC0191, TTC0330, TTC0676, TTC0677, TTC0882, TTC0783, TTC1192, TTC0867, TTC0850, TTC0871, TTC0847, TTC0849, TTC0865, TTC0866, TTC1546, TTC1547, TTC0851, TTC0852, TTC1700, TTC1753, TTC0536, TTC779, TTC1552, TTC1575, TT_P0074, TTC0182, TTC0024, TTC0884, TTC1960